Relations of Homo sapiens PRKD3 in PhosphoSitePlus, through Pathway Commons

PRKD3 controls phosphorylation of CTTN [PMID 19038333, 20363754, 21851590, 22496350, 24275569, 24719451 and 4 more]; GIT1 [PMID 22893698]; HDAC5 [PMID 11081517, 15728188, 16584705, 18184930, 18332134, 18509061 and 17 more]; MFF [PMID 23749302, 24719451, 27251275, 30631047, 34010649, 36481655]; PRKD1 [PMID 11741879, 11912133, 11948398, 12409308, 14607845, 15024053 and 54 more].
PRKD3 has its phosphorylation controlled by PRKCA [PMID 16198087, 18691976, 18692497, 19276368, 19369195, 20071362 and 10 more].